Automatic matches of the figure's words to Homo sapiens gene names (unchecked): NOTCH1, APC, SPEN, ADAM10

Caption: NOTCH1 signaling pathway and effects of NOTCH1 mutations on CLL susceptibility to anti-CD20 mAb. In the context of a wild-type NOTCH1 gene (left panel), ligands (DLL -1, -3, -4 belonging to the Delta-like family or JAGGED -1, -2 belonging to the Serrate family) expressed by stromal cells and by antigen presenting cells (APC) bind to the extracellular portion of the NOTCH1 receptor on CLL cells. Ligand-receptor binding triggers sequential cleavages of the NOTCH1 receptor mediated by the ADAM10 metalloprotease and the S3 γ-secretase. As a consequence, the IntraCellular NOTCH1 (ICN) domain is free to translocate to the nucleus, where it interacts with RBPJ and other co-activators to induce transcription of target genes promoting cell growth and survival and other cellular programs. The signaling cascade is terminated by ubiquitinylation of the NOTCH1 autoregulatory PEST domain, that is mediated by the FBW7 complex and leads to ICN degradation in the proteasome. In CLL cells with wild type NOTCH1 genes, type 1 anti-CD20 antibodies (rituximab, ofatumumab) induce cell death in vitro and, in vivo contribute to better patient outcomes in patients treated with chemo-immunotherapy. NOTCH-1 mutations occur in a sizeable fraction of CLL (right panel), upregulate NOTCH1 signaling and lead to increased expression of target genes. Most mutations in CLL disrupt the PEST domain, reducing proteasomal degradation of ICN and stabilizing ligand-triggered NOTCH1 signaling. Type 1 anti-CD20 mAb are less efficacious against NOTCH1 mutated CLL cells both in vivo and in vitro. The exact mechanism of anti-CD20 refractoriness associated with NOTCH1 mutations is not fully understood, but has been suggested to be linked, at least in part, to downregulation of CD20 expression.
Paper: A step ahead toward precision medicine for chronic lymphocytic leukemia. Andrea Patriarca, et al. Haematologica. 2020 Oct 1;105(10):2352-2355. PMC7556656, F1
Pathway figure: NOTCH1 signaling pathway and effects of NOTCH1 mutations on CLL susceptibility to anti-CD20 mAb
